Caption: Diagram summarizing the mode of action of spray-dried plasma (SDP). Food antigens and products from commensal bacteria can enter into the intestinal lamina propria across M cells (in Peyer’s patches), by dendritic cells (DC), or by paracellular pathway. This results in activation of the Gut-Associated Lymphoid Tissue (GALT), which induces an inflammatory response that can alter different intestinal functions such as intestinal barrier or nutrient absorption. GALT is interconnected to other mucosal surfaces like the Broncoalveolar-Associated Lymphoid Tissue (BALT) or the Genito Urinary-Associated Lymphoid Tissue (GUALT) by the common mucosal immune system (CMIS). Plasma supplementation can modulate the immune response at the luminal level (e.g.: modifying the microbiota profile, reducing antigen and pathogen concentration by luminal binding). Moreover, biologically active compounds present in plasma supplements can also interact directly with mucosal immune cells. The plasma-induced changes in mucosal cytokine profile can prevent or reverse deleterious effects resulting from immune system activation
Paper: Spray dried plasma as an alternative to antibiotics in piglet feeds, mode of action and biosafety. Anna Pérez-Bosque, et al. Porcine Health Manag. 2016;2:16. PMC5382520, F3
Pathway figure: Diagram summarizing the mode of action of spray-dried plasma (SDP)
